Reaction: AH2 (MNXM1105763) + arsenate (MNXM1137656) = A (MNXM35) + arsenite (MNXM739272) + H2O (WATER)
Not balanced or not checked.

The same reaction in each source database:
- Rhea: arsenite + A + H2O = arsenate + AH2 + H(+)

Names: arsenate reductase (donor)
EC numbers: 1.20.99.1 (arsenate reductase (donor))
Source identifiers: Rhea 18449
MetaNetX MNXR165948
